Relations of Homo sapiens 2-trans,6-trans,10-trans-geranylgeranyl diphosphate(3-) in Recon X, through Pathway Commons
Pathway Commons derived these pairs by rule from the database's reactions. Any PMIDs belong to those reactions, and may not test the pair.

2-trans,6-trans,10-trans-geranylgeranyl diphosphate(3-) is produced from 2-trans,6-trans-farnesyl diphosphate(3-) [PMID 17477828, 17477829]; isopentenyl diphosphate(3-) [PMID 17477828, 17477829].